Organism: Escherichia coli O7:K1 (strain IAI39 / ExPEC)

Sub-pathway: L-valine from pyruvate
Step 2 of 4: Ketol-acid reductoisomerase (NADP(+)), gene ilvC (ECIAI39_3012), UniProt B7NTG7, EC 1.1.1.86
  (2R)-2,3-dihydroxy-3-methylbutanoate + NADP(+) = (2S)-2-acetolactate + NADPH + H(+) [RHEA:22068]
  (2R,3R)-2,3-dihydroxy-3-methylpentanoate + NADP(+) = (S)-2-ethyl-2-hydroxy-3-oxobutanoate + NADPH + H(+) [RHEA:13493]
  Cofactors: Mg(2+)
  Function: Involved in the biosynthesis of branched-chain amino acids (BCAA). Catalyzes an alkyl-migration followed by a ketol-acid reduction of (S)-2-acetolactate (S2AL) to yield (R)-2,3-dihydroxy-isovalerate. In the isomerase reaction, S2AL is rearranged via a Mg-dependent methyl migration to produce 3-hydroxy-3-methyl-2-ketobutyrate (HMKB). In the reductase reaction, this 2-ketoacid undergoes a metal-dependent reduction by NADPH to yield (R)-2,3-dihydroxy-isovalerate.
  Evidence for the pathway: by sequence model
Step 3 of 4: Dihydroxy-acid dehydratase, gene ilvD (ECIAI39_3015), UniProt B7NU26, EC 4.2.1.9
  (2R)-2,3-dihydroxy-3-methylbutanoate => 3-methyl-2-oxobutanoate + H2O [RHEA:24809]
  (2R,3R)-2,3-dihydroxy-3-methylpentanoate => (S)-3-methyl-2-oxopentanoate + H2O [RHEA:27694]
  Cofactors: [2Fe-2S] cluster, Mg(2+)
  Evidence for the pathway: by sequence model

Pathway: L-valine biosynthesis (amino-acid biosynthesis) in Escherichia coli O7:K1 (strain IAI39 / ExPEC).
